MNXR187821: reaction in the MetaNetX namespace

Reaction: 7alpha-hydroxycholesterol (MNXM39189) + Flavin (MNXM729101) + H2O (WATER) = cholesterol (MNXM726122) + Reduced flavin (MNXM728242) + O2 (MNXM735438)
Not balanced or not checked.
Compounds:
- 7alpha-hydroxycholesterol (MNXM39189; chebi:17500), C27H46O2, charge 0, SMILES CC(C)CCC[C@@H](C)[C@H]1CC[C@H]2[C@@H]3[C@H](O)C=C4C[C@@H](O)CC[C@]4(C)[C@H]3CC[C@]12C
- Flavin (MNXM729101; seedM:cpd11630), C12H9N4O2*, charge 0, SMILES [*]N1C2=CC(C)=C(C)C=C2N=C2C(=O)NC(=O)N=C21
- H2O (WATER; mnx:WATER), H2O, charge 0, SMILES [H]O[H]
- cholesterol (MNXM726122; chebi:16113), C27H46O, charge 0, SMILES CC(C)CCC[C@@H](C)[C@H]1CC[C@H]2[C@@H]3CC=C4C[C@@H](O)CC[C@]4(C)[C@H]3CC[C@]12C
- Reduced flavin (MNXM728242; seedM:cpd21035), C12H11N4O2*, charge 0, SMILES [*]N1C2=CC(C)=C(C)C=C2NC2C(=O)NC(=O)N=C21
- O2 (MNXM735438; chebi:15379), O2, charge 0, SMILES O=O

The same reaction in each source database:
- ModelSEED rxn48116: O2 + Cholesterol + Reduced flavin = H2O + H+ + 7alpha-Hydroxycholesterol + Flavin
